Organism: Arabidopsis thaliana
Assembly: Heterotetramer

Components:
1. jasmonates (CHEBI:24937), 1 copy
2. zinc(2+) (CHEBI:29105), 3 copies
3. COI1 (Coronatine-insensitive protein 1, UniProt O04197), 1 copy
4. ASK15 (SKP1-like protein 15, UniProt Q1PEL7), 1 copy
5. CUL1 (Cullin-1, UniProt Q94AH6), 1 copy
6. RBX1B (RING-box protein 1b, UniProt Q9M2B0), 1 copy

EC: 2.3.2.27
Evidence: biological system reconstruction evidence based on inference from background scientific knowledge used in manual assertion (ECO:0005547)
References: PMID 21554755, PMID 20927106

Complex: SCF(COI1) ubiquitin ligase complex, variant CUL1-RBX1B-ASK15
Complex Portal accession: CPX-1463
Also called: Cullin-Really Interesting New Gene E3 Ligase 1; SCF-COI1 ubiquitin-ligase complex; CRL1 complex; Cullin-RING Ligase 1 complex; Cullin-RING ubiquitin Ligase 1 complex; Cullin-RING E3 ubiquitin ligase 1

SCF(COI1) is a member of the SCF (Skp1-Cullin-F-box) E3 ubiquitin ligase family, which catalyse the last step of ubiquitination cascade, promoting transfer of ubiquitin from an E2 enzyme to form a covalent bond with a substrate lysine. It perceives jasmonate signal and degrades Jasmonate ZIM Domain (JAZ) proteins, which repress the transcription factor MYC2 (Q39204) that binds to cis-acting elements of jasmonate response genes.

Properties: CUL1 is rigid and elongated and functions as a scaffold in the complex. ASK15 binds to the N-terminal Cullin repeat region 1 of CUL1 (CR1) and acts as an adapter recruiting the F-box protein COI1 which binds jasmonate and the substrate JAZ proteins. RBX1B binds to the C-terminal cullin-homology domain of CUL1 (CH) and recruits the E2 enzyme. N-terminal tri-helical F-box motif of COI1 binds to ASK15 via its C-terminal horseshoe-shaped solenoid domain formed by 18 tandem leucine-rich repeats (LRR). The top surface of the COI1 LRR domain has three long intra-repeat loops (loop-2, loop-12 and loop-14) that are involved in hormone and polypeptide substrate binding. The short Glu200-Val220 sequence of JAZ family protein TIFY10A (Q9LMA8) functions as the JAZ1 degron. Inositol pentakisphosphate functions as a cofactor of COI1 and potentiates jasmonate perception by the complex.

Gene Ontology: SCF ubiquitin ligase complex (GO:0019005); jasmonic acid mediated signaling pathway (GO:0009867); response to jasmonic acid (GO:0009753)